Pathway figure: Do Autism Spectrum and Autoimmune Disorders Share Predisposition Gene Signature Due to mTOR Signaling Pathway Controlling Expression?
Paper: Do Autism Spectrum and Autoimmune Disorders Share Predisposition Gene Signature Due to mTOR Signaling Pathway Controlling Expression?. Ekaterina A. Trifonova, et al. Int J Mol Sci. 2021 May;22(10):5248. PMC8156237, F4
Possible Homo sapiens genes, matched automatically to the figure's text: AVP, FOS, AR, CD14, TAP2, MAP3K1, TNFSF13, IRS1, MAPK14, NFKB1, IGF1, NFKBIA, HLA-E, NUP214, TRA, GC, HLA-DOB, RXRA, TUFM, TCF12, NRP1, RUNX1, FLT1, IDE, LEP, GAB2, TP53, LAT, PTEN, MTOR, CYBA, LEPR, VEGFA, INS, CAT, CRP

Caption: mTOR signaling and mTOR-modulated AID genes interacting with non-categorized AID genes. The right legend shows the color of the node description. The left legend shows the interaction type colors. The complete list of the most connected genes and their nodes degree is given in .
